beta-D-Man-(1->4)-beta-D-GlcNAc-(1->4)-alpha-D-GlcNAc-diphosphodolichol (cpd43335) in ModelSEED biochemistry

Formed in:
- GDP-mannose + Chitobiosyldiphosphodolichol <=> GDP + H+ + beta-D-Man-(1->4)-beta-D-GlcNAc-(1->4)-alpha-D-GlcNAc-diphosphodolichol (rxn48865)
Consumed in:
- GDP-mannose + beta-D-Man-(1->4)-beta-D-GlcNAc-(1->4)-alpha-D-GlcNAc-diphosphodolichol <=> GDP + H+ + alpha-D-Man-(1->3)-beta-D-Man-(1->4)-beta-D-GlcNAc-(1->4)-alpha-D-GlcNAc-diphosphodolichol (rxn49882)